Pathway figure: ETA receptor-mediated VSMC signalling pathways
Paper: The Role of Endothelin-1 and Endothelin Receptor Antagonists in Inflammatory Response and Sepsis. Agata Kowalczyk, et al. Arch Immunol Ther Exp (Warsz). 2015;63:41-52. PMC4289534, F1

Caption: ETA receptor-mediated VSMC signalling pathways. Activation of the ETA receptor stimulates phospholipase C (PLC) to generate inositol 1,4,5-trisphosphate (IP3) and diacylglycerol (DAG) from phosphatidylinositol 4.5-bisphosphate (PIP2). IP3 induces Ca2+ outflow from intracellular stores in sarcoplasmic reticulum (SR). Furthermore, the ETA receptor acts on nonselective plasmalemmal Ca2+ channels causing Ca2+ input from the extracellular space. Consequently, increased concentrations of Ca2+ leads to the contraction of VSMC. The activated ETA receptor also stimulates cell growth. Production of DAG activates protein kinase C (PKC), which is responsible for the mitogenic function of endothelin, and which also induces a Ca2+-independent pathway of VSMC contraction involving calponin phosphorylation. PKC affects gene transcription through activation of the Ras/Raf/MEK/MAPK cascade. MAPK phosphorylates caldesmon, which increases VSMC contraction (Hynynen and Khalil ; Khalil ; Lima et al. )
